CA2: innate immunity interactions
Curated in InnateDB. Organism: Homo sapiens.

- SLC9A1 interacts with CA2 (physical association). affinity chromatography technology, PMID 12138085; anti tag coimmunoprecipitation, epithelial cell, ovary cell line, PMID 12138085; anti tag coimmunoprecipitation, epithelial cell, ovary cell line, PMID 16475831